CENPN: pathway-derived functional interactions
Reactome functional interaction network. Organism: Homo sapiens.

- CENPN is acted on by [catalysis, same complex, shared input] PLK1.
- CENPN is acted on by [catalysis] CCNB1, CCNB2, CDK1, ESPL1.
- CENPN is functionally linked, without direction, to [same complex, same reaction, shared input] CDC42, DIAPH2.
- CENPN is functionally linked, without direction, to [same complex, shared input] AHCTF1, AURKB, B9D2, BIRC5, BUB1, BUB1B, BUB3, CDC20, CDCA5, CDCA8, CENPA, CENPC, CENPE, CENPF, CENPH, CENPI, CENPK, CENPL, CENPM, CENPO, CENPP, CENPQ, CENPS, CENPT, CENPU, CKAP5, CLASP1, CLASP2, CLIP1, DSN1, DYNC1H1, DYNC1I1, DYNC1I2, DYNC1LI1, DYNC1LI2, DYNLL1, DYNLL2, EML4, ERCC6L, H4C1, HJURP, INCENP, ITGB3BP, KIF18A, KIF2A, KIF2B, KIF2C, KNL1, KNTC1, MAD1L1, MAD2L1, MAPRE1, MIS12, MIS18A, MIS18BP1, NDC80, NDE1, NDEL1, NPM1, NSL1, NUDC, NUF2, NUP107, NUP133, NUP160, NUP37, NUP43, NUP85, NUP98, OIP5, PAFAH1B1, PDS5A, PDS5B, PMF1, PPP1CC, RAD21, RANBP2, RANGAP1, RBBP4, RBBP7, RCC2, RPS27, RSF1, RUVBL1, SEC13, SEH1L, SGO1, SGO2, SKA1, SKA2, SMARCA5, SMC1A, SMC3, SPC24, SPC25, SPDL1, STAG1, STAG2, TAOK1, WAPL, XPO1, ZW10, ZWILCH, ZWINT.
- CENPN is functionally linked, without direction, to [same complex] CENPW, CENPX.